MNXR158318: HMR 0343

Reaction: hexacosanoate [side 1] + H(+) [side 2] + ADP [side 2] + phosphate [side 2] = hexacosanoate [side 2] + ATP [side 2] + H2O [side 2]
Mass and charge balanced. Transport between compartments.
Compounds:
- hexacosanoate (MNXM1833; chebi:31013), C26H51O2, charge -1, SMILES CCCCCCCCCCCCCCCCCCCCCCCCCC(=O)[O-]
- H(+) (MNXM1; mnx:PROTON), H, charge 1, SMILES [H+]
- ADP (MNXM40333; chebi:456216), C10H12N5O10P2, charge -3, SMILES NC1=NC=NC2=C1N=CN2[C@@H]1O[C@H](COP(=O)([O-])OP(=O)([O-])[O-])[C@@H](O)[C@H]1O
- phosphate (MNXM9; chebi:43474), HO4P, charge -2, SMILES [H]OP(=O)([O-])[O-]
- ATP (MNXM3; chebi:30616), C10H12N5O13P3, charge -4, SMILES NC1=NC=NC2=C1N=CN2[C@@H]1O[C@H](COP(=O)([O-])OP(=O)([O-])OP(=O)([O-])[O-])[C@@H](O)[C@H]1O
- H2O (WATER; mnx:WATER), H2O, charge 0, SMILES [H]O[H]

The same reaction in each source database:
- BiGG HMR_0343 (HMR 0343): ADP C10H12N5O10P2 [cytosol] + H+ [cytosol] + Phosphate [cytosol] + Hexacosanoate  n C260  C26H51O2 [extracellular] = ATP C10H12N5O13P3 [cytosol] + H2O H2O [cytosol] + Hexacosanoate  n C260  C26H51O2 [cytosol]
- VMH HMR_0343: Water [cytosol] + ATP [cytosol] + cerotate [cytosol] => h [cytosol] + ADP [cytosol] + hydrogenphosphate [cytosol] + cerotate [extracellular]
